Left side:
- a 1,2-diacyl-sn-glycerol [1,2-diacyl-sn-glycerol] (inside): CHEBI:17815; formula C5H6O5R2, charge 0; SMILES [1*]C(=O)OC[C@H](CO)OC([2*])=O
Right side:
- a 1,2-diacyl-sn-glycerol [1,2-diacyl-sn-glycerol] (outside): CHEBI:17815; formula C5H6O5R2, charge 0; SMILES [1*]C(=O)OC[C@H](CO)OC([2*])=O
Reaction SMILES (left to right): [1*]C(=O)OC[C@H](CO)OC([2*])=O>>[1*]C(=O)OC[C@H](CO)OC([2*])=O
Status: approved, transport across a membrane, chemically balanced.

Enzymes curated in Swiss-Prot (2 proteins, 2 organisms):
- Homo sapiens (Human): PLTP, Phospholipid transfer protein (P55058; physiological direction left-to-right; experimental; PMID:9132017)
- Mus musculus (Mouse): Pltp, Phospholipid transfer protein (P55065; physiological direction left-to-right; by similarity)

Literature: PMID:9132017

These participants make up RHEA:39723: a 1,2-diacyl-sn-glycerol(in) = a 1,2-diacyl-sn-glycerol(out)
